F8A3 (Homo sapiens): relations recorded in Comparative Toxicogenomics Database

F8A3 is affected by N(alpha)-methyl-L-tryptophan [PMID 31054353]; S-(1,2-dichlorovinyl)-L-cysteine [PMID 35811015]; capecitabine [PMID 36183961]; chromium(6+) [PMID 30690063]; doxorubicin [PMID 29803840]; iron dichloride [PMID 35984750]; lipopolysaccharide [PMID 35811015]; ozone [PMID 35430440]; valproic acid [PMID 29154799].